Organism: Bos taurus
Type: enzyme
General function: Inorganic ion transport and metabolism
Specific function: (1) Kininogens are inhibitors of thiol proteases; (2) HMW-kininogen plays an important role in blood coagulation by helping to position optimally prekallikrein and factor XI next to factor XII; (3) HMW-kininogen inhibits the thrombin- and plasmin-induced aggregation of thrombocytes; (4) the active peptide bradykinin that is released from HMW-kininogen shows a variety of physiological effects: (4A) influence in smooth muscle contraction, (4B) induction of hypotension, (4C) natriuresis and diuresis, (4D) decrease in blood glucose level, (4E) it is a mediator of inflammation and causes (4E1) increase in vascular permeability, (4E2) stimulation of nociceptors (4E3) release of other mediators of inflammation (e.g. prostaglandins), (4F) it has a cardioprotective effect (directly via bradykinin action, indirectly via endothelium-derived relaxing factor action); (5) LMW-kininogen inhibits the aggregation of thrombocytes; (6) LMW-kininogen is in contrast to HMW-kininogen not involved in blood clotting.

## Associated metabolites
D-Glucose; Bradykinin

Protein: Kininogen-1 (gene KNG1, UniProt P01044, BMDBP00918)